Reaction: 2-methoxy-6-(all-trans-decaprenyl)phenol (MNXM4967) + O2 (MNXM735438) = 2-methoxy-6-all-trans-decaprenyl-1,4-benzoquinone (MNXM9805) + H2O (WATER)
Mass and charge balanced.

The same reaction in each source database:
- BiGG: H2O H2O + 2-Decaprenyl-6-methoxy-1,4-benzoquinone = O2 O2 + 2-Decaprenyl-6-methoxyphenol
- VMH: O2 + 2-Decaprenyl-6-methoxyphenol => Water + 2-decaprenyl-6-methoxy-1,4-benzoquinone

Names: Ubiquinone biosynthesis monooxgenase COQ6

Source identifiers: BiGG COQ6m, VMH COQ6m
MetaNetX MNXR96852
